UMP biosynthesis via de novo pathway in Methanosarcina acetivorans (strain ATCC 35395 / DSM 2834 / JCM 12185 / C2A)

Class: Pyrimidine metabolism

Sub-pathway: (S)-dihydroorotate from bicarbonate
Step 1 of 3: Carbamoyl phosphate synthase small chain, gene carA (MA_2144), UniProt Q8TNY3, EC 6.3.5.5
  hydrogencarbonate + L-glutamine + 2 ATP + H2O = carbamoyl phosphate + L-glutamate + 2 ADP + phosphate + 2 H(+) [RHEA:18633]
  L-glutamine + H2O = L-glutamate + NH4(+) [RHEA:15889]
  Function: Small subunit of the glutamine-dependent carbamoyl phosphate synthetase (CPSase). CPSase catalyzes the formation of carbamoyl phosphate from the ammonia moiety of glutamine, carbonate, and phosphate donated by ATP, constituting the first step of 2 biosynthetic pathways, one leading to arginine and/or urea and the other to pyrimidine nucleotides. The small subunit (glutamine amidotransferase) binds and cleaves glutamine to supply the large subunit with the substrate ammonia.
  Evidence for the pathway: by sequence model
Step 1 of 3: Carbamoyl phosphate synthase large chain, gene carB (MA_2143), UniProt Q8TNY4, EC 6.3.4.16, 6.3.5.5
  hydrogencarbonate + L-glutamine + 2 ATP + H2O = carbamoyl phosphate + L-glutamate + 2 ADP + phosphate + 2 H(+) [RHEA:18633]
  hydrogencarbonate + NH4(+) + 2 ATP = carbamoyl phosphate + 2 ADP + phosphate + 2 H(+) [RHEA:18029]
  Cofactors: Mg(2+), Mn(2+)
  Evidence for the pathway: by sequence model
Step 2 of 3: Aspartate carbamoyltransferase catalytic subunit, gene pyrB (MA_4502), UniProt Q8THL2, EC 2.1.3.2
  carbamoyl phosphate + L-aspartate = N-carbamoyl-L-aspartate + phosphate + H(+) [RHEA:20013]
  Evidence for the pathway: by sequence model
Step 3 of 3: Dihydroorotase, gene pyrC (MA_0892), UniProt Q8TSA6, EC 3.5.2.3
  (S)-dihydroorotate + H2O = N-carbamoyl-L-aspartate + H(+) [RHEA:24296]
  Cofactors: Zn(2+)
  Function: Catalyzes the reversible cyclization of carbamoyl aspartate to dihydroorotate.
  Evidence for the pathway: by sequence model

Sub-pathway: orotate from (S)-dihydroorotate (NAD(+) route)
Step 1 of 1: Dihydroorotate dehydrogenase B (NAD(+)), catalytic subunit, gene pyrD (MA_0583), UniProt Q8TT55, EC 1.3.1.14
  (S)-dihydroorotate + NAD(+) = orotate + NADH + H(+) [RHEA:13513]
  Cofactors: FMN
  Location: Cytoplasm
  Function: Catalyzes the conversion of dihydroorotate to orotate with NAD(+) as electron acceptor.
Step 1 of 1: Probable dihydroorotate dehydrogenase B (NAD(+)), electron transfer subunit, gene pyrK (MA_0584), UniProt P58886
  Cofactors: [2Fe-2S] cluster, FAD
  Function: Responsible for channeling the electrons from the oxidation of dihydroorotate from the FMN redox center in the PyrD type B subunit to the ultimate electron acceptor NAD(+).
  Evidence for the pathway: by sequence model

Sub-pathway: UMP from orotate
Step 1 of 2: Orotate phosphoribosyltransferase, gene pyrE (MA_3307), UniProt P58859, EC 2.4.2.10
  orotidine 5'-phosphate + diphosphate = orotate + 5-phospho-alpha-D-ribose 1-diphosphate [RHEA:10380]
  Cofactors: Mg(2+)
  Function: Catalyzes the transfer of a ribosyl phosphate group from 5-phosphoribose 1-diphosphate to orotate, leading to the formation of orotidine monophosphate (OMP).
  Evidence for the pathway: by sequence model
Step 2 of 2: Orotidine 5'-phosphate decarboxylase, gene pyrF (MA_0969), UniProt Q8TS37, EC 4.1.1.23
  orotidine 5'-phosphate + H(+) = UMP + CO2 [RHEA:11596]
  Function: Catalyzes the decarboxylation of orotidine 5'-monophosphate (OMP) to uridine 5'-monophosphate (UMP).
  Evidence for the pathway: by sequence model
